conserved hypothetical protein (PA0107)

Organism: Pseudomonas aeruginosa PAO1
Location: Unknown
Specific function: copper ion binding

Gene Ontology
Function: copper ion binding